Organism: Escherichia coli K-12 MG1655
Source: RegulonDB 14.5
Location: 577398-578568, forward strand
Promoter sequences: the transcription start is the capital letter

Genes in order:
1. essD (b0554): DLP12 prophage; putative phage lysis protein
2. rrrD (b0555): DLP12 prophage; lysozyme
3. rzpD (b0556): DLP12 prophage; putative prophage endopeptidase RzpD

Transcription units:
- essD, rrrD, rzpD, from promoter essDp (sigma24), start -525 from essD, sequence ttaattttttcatcgtgagccctttttttgaactattattaaaaaatgatgtcactgcgcGataaatattcatctaatcaa. Weak evidence.

Operon: essD-ybcS-rzpD
